Loss of Function of von Hippel-Lindau Trigger Lipocalin 2-Dependent Inflammatory Responses in Cultured and Primary Renal Tubular Cells
Loss of Function of von Hippel-Lindau Trigger Lipocalin 2-Dependent Inflammatory Responses in Cultured and Primary Renal Tubular Cells. Chan-Yen Kuo, et al. Oxid Med Cell Longev. 2021;2021:5571638. PMC8245224, F9

Scheme of the mechanisms. Knockdown of VHL gene in HK-2 cells induces LCN2 overexpression and ROS accumulation, leading to inflammation with increased p-JNK/JNK ratio, p65 nuclear translocation, and macrophage chemotaxis. The results reveal the regulatory effect of VHL on inflammation in HK-2 cells via the LCN2-ROS pathway.

Text mining of the figure suggests these Homo sapiens genes: HK2, VHL, LCN2
Text mining of the figure suggests these Mus musculus genes: Hk2, Vhl, Lcn2
